BIRC6 (Homo sapiens): relations recorded in Comparative Toxicogenomics Database
Pathway Commons computed the links between genes from records about chemicals. Many just mean that two genes share a chemical or a treatment in the cited papers.

BIRC6 has its state changed by AQP7 [PMID 11972053, 32406909]; AQP9 [PMID 11972053, 19341753, 32406909]; AS3MT [PMID 28537708, 32406909]; CTSL [PMID 23968587, 32406909]; CXCL8 [PMID 25435355, 28238931]; GSTO1 [PMID 16930657, 32406909]; HSPA1A [PMID 25435355, 31730894]; PNP [PMID 12928150, 19248796, 32406909]; SLCO1B1 [PMID 16479312, 32406909].
BIRC6 is affected by 17beta-estradiol [PMID 23019147, 24481588, 32145629, 32622090]; 2,2',4,4'-Tetrabromodiphenyl ether [PMID 27589474]; 2-palmitoylglycerol [PMID 37199045]; 3,3',5,5'-tetrabromobisphenol A [PMID 31675489]; Aflatoxin B2 alpha [PMID 30157460]; CGP 52608 [PMID 28238834]; FR900359 [PMID 37730182]; Lactic Acid [PMID 30851411]; aflatoxin B1 [PMID 27153756, 30157460]; aristolochic acid A [PMID 33212167]; arsenite(3-) [PMID 32406909]; atrazine [PMID 22378314]; benzo[a]pyrene [PMID 25435355, 30157460]; benzo[a]pyrene diol epoxide I [PMID 19150397]; bisphenol A [PMID 31601247, 31675489]; caffeine [PMID 35688186]; cisplatin [PMID 27392435, 27594783]; copper(II) sulfate [PMID 19549813]; doxorubicin [PMID 17521628]; formaldehyde [PMID 23649840]; ivermectin [PMID 32959892]; paracetamol [PMID 21420995, 33387578]; potassium dichromate [PMID 23718831]; propylparaben [PMID 24481588]; ribonucleotide.
BIRC6 is affected by xylitol [PMID 32275922]; zoledronic acid [PMID 19036117].
BIRC6 is in a complex with G3BP1; RORA.